MNXR187714: type I site-specific deoxyribonuclease

Reaction: a deoxyribonucleic acid (MNXM162317) + ATP (MNXM3) + H2O (WATER) = ADP (MNXM40333) + Double-Stranded-DNA-with-terminal-PO4s (MNXM740849) + phosphate (MNXM9)
Not balanced or not checked.
EC numbers: 3.1.21.3 (type I site-specific deoxyribonuclease)

The same reaction in each source database:
- ModelSEED rxn47916: H2O + ATP + DNA-N = ADP + Phosphate + Double-Stranded-DNA-with-terminal-PO4s
